BRAFT (BLM, RPAs (1,2,3)  FA and topoisomerase III alpha)
Signalling relations curated in SPIKE. Organism: Homo sapiens.
Involved in Fanconi anemia

Complex with members: BLM complex, FANC(A-B-C-E-F-G-L-M)